Pathway figure: IFN signaling pathway suppressed by ADAR1 via the miR-302/367 cluster
Paper: ADAR1 Suppresses Interferon Signaling in Gastric Cancer Cells by MicroRNA-302a-Mediated IRF9/STAT1 Regulation. Lushang Jiang, et al. Int J Mol Sci. 2020 Sep;21(17):6195. PMC7504523, Figure 5
Text mining of the figure suggests these Homo sapiens genes: MAVS, IFNAR1, IRF3, IRF7, TYK2, JAK1, IRF9

Caption: Schematic diagram of IFN signaling pathway suppressed by ADAR1 via the miR-302/367 cluster. Various intrinsic and extrinsic factors, such as viral infection, produce double-stranded RNAs (dsRNAs) which lead to the production of IFN-α and IFN-β, which in turn act on the downstream counterparts, IFNAR1/2 receptors. The downstream of IFN receptor activates JAK1/Tyk2, STAT1, STAT2, and IRF9, which subsequently form the ISGF3 complex and finally activate the interferon-stimulated genes in the nucleus, thereby enhancing the cellular immunity and related cellular functions (indicated by arrows). In the condition when miR-302/367 cluster expression is ample, knockdown of ADAR1 itself can reduce the expression of miR-302/367 cluster, thereby increasing the expression of STAT1 and IRF9 (colored in red).
